Organism: Homo sapiens

Regulation collected from pathway and interaction resources:
1. MYC (Myc proto-oncogene protein) activates [this gene product] [SPIKE; PMID 17093053]
2. AR (Androgen receptor) regulates transcription of [this gene product] [HTRIdb; PMID 20610535]
3. FOXP3 (Forkhead box protein P3) regulates transcription of [this gene product] [HTRIdb; PMID 20554955]

Intercellular roles and location: intracellular

Target: MRPL1
Identifier: Q9BYD6
Protein name: Large ribosomal subunit protein uL1m